Organism: Saccharomyces cerevisiae S288C

## Reactions
TG(15:0/15:0/20:0) + water => hydron + Fatty Acid + DG(15:0/20:0/0:0)
TG(16:0/16:0/18:0) + water => hydron + Fatty Acid + DG(16:0/18:0/0:0)
TG(10:0/12:0/29:0) + water => hydron + Fatty Acid + DG(10:0/12:0/0:0)
TG(10:0/14:0/27:0) + water => hydron + Fatty Acid + DG(10:0/14:0/0:0)
TG(10:0/15:0/26:0) + water => hydron + Fatty Acid + DG(10:0/26:0/0:0)
TG(10:0/16:0/25:0) + water => hydron + Fatty Acid + DG(10:0/25:0/0:0)
TG(12:0/12:0/27:0) + water => hydron + Fatty Acid + DG(12:0/12:0/0:0)
TG(12:0/14:0/25:0) + water => hydron + Fatty Acid + DG(12:0/14:0/0:0)
TG(12:0/15:0/24:0) + water => hydron + Fatty Acid + DG(12:0/24:0/0:0)
TG(14:0/15:0/22:0) + water => hydron + Fatty Acid + DG(14:0/22:0/0:0)
TG(15:0/16:0/20:0) + water => hydron + Fatty Acid + DG(15:0/20:0/0:0)
TG(15:0/18:0/18:0) + water => hydron + Fatty Acid + DG(15:0/18:0/0:0)
TG(10:0/12:0/30:0) + water => hydron + Fatty Acid + DG(10:0/30:0/0:0)
TG(10:0/14:0/28:0) + water => hydron + Fatty Acid + DG(10:0/28:0/0:0)
TG(10:0/15:0/27:0) + water => hydron + Fatty Acid + DG(10:0/15:0/0:0)
TG(10:0/16:0/26:0) + water => hydron + Fatty Acid + DG(10:0/26:0/0:0)
TG(10:0/18:0/24:0) + water => hydron + Fatty Acid + DG(10:0/24:0/0:0)
TG(10:0/20:0/22:0) + water => hydron + Fatty Acid + DG(10:0/22:0/0:0)
TG(12:0/12:0/28:0) + water => hydron + Fatty Acid + DG(12:0/28:0/0:0)
TG(12:0/14:0/26:0) + water => hydron + Fatty Acid + DG(12:0/26:0/0:0)
TG(12:0/15:0/25:0) + water => hydron + Fatty Acid + DG(12:0/15:0/0:0)
TG(12:0/16:0/24:0) + water => hydron + Fatty Acid + DG(12:0/24:0/0:0)
TG(12:0/18:0/22:0) + water => hydron + Fatty Acid + DG(12:0/22:0/0:0)
TG(12:0/20:0/20:0) + water => hydron + Fatty Acid + DG(12:0/20:0/0:0)
TG(14:0/14:0/24:0) + water => hydron + Fatty Acid + DG(14:0/24:0/0:0)
TG(14:0/16:0/22:0) + water => hydron + Fatty Acid + DG(14:0/22:0/0:0)
TG(14:0/18:0/20:0) + water => hydron + Fatty Acid + DG(14:0/20:0/0:0)
TG(15:0/15:0/22:0) + water => hydron + Fatty Acid + DG(15:0/22:0/0:0)
TG(16:0/16:0/20:0) + water => hydron + Fatty Acid + DG(16:0/20:0/0:0)
TG(16:0/18:0/18:0) + water => hydron + Fatty Acid + DG(16:0/18:0/0:0)
TG(10:0/14:0/29:0) + water => hydron + Fatty Acid + DG(10:0/14:0/0:0)
TG(10:0/15:0/28:0) + water => hydron + Fatty Acid + DG(10:0/28:0/0:0)
TG(10:0/16:0/27:0) + water => hydron + Fatty Acid + DG(10:0/16:0/0:0)
TG(10:0/18:0/25:0) + water => hydron + Fatty Acid + DG(10:0/25:0/0:0)
TG(12:0/12:0/29:0) + water => hydron + Fatty Acid + DG(12:0/12:0/0:0)
TG(12:0/14:0/27:0) + water => hydron + Fatty Acid + DG(12:0/14:0/0:0)
TG(12:0/15:0/26:0) + water => hydron + Fatty Acid + DG(12:0/26:0/0:0)
TG(12:0/16:0/25:0) + water => hydron + Fatty Acid + DG(12:0/16:0/0:0)
TG(14:0/14:0/25:0) + water => hydron + Fatty Acid + DG(14:0/14:0/0:0)
TG(14:0/15:0/24:0) + water => hydron + Fatty Acid + DG(14:0/24:0/0:0)
TG(15:0/16:0/22:0) + water => hydron + Fatty Acid + DG(15:0/22:0/0:0)
TG(15:0/18:0/20:0) + water => hydron + Fatty Acid + DG(15:0/20:0/0:0)
TG(10:0/14:0/30:0) + water => hydron + Fatty Acid + DG(10:0/30:0/0:0)
TG(10:0/15:0/29:0) + water => hydron + Fatty Acid + DG(10:0/15:0/0:0)
TG(10:0/16:0/28:0) + water => hydron + Fatty Acid + DG(10:0/28:0/0:0)
TG(10:0/18:0/26:0) + water => hydron + Fatty Acid + DG(10:0/26:0/0:0)
TG(10:0/20:0/24:0) + water => hydron + Fatty Acid + DG(10:0/24:0/0:0)
TG(10:0/22:0/22:0) + water => hydron + Fatty Acid + DG(10:0/22:0/0:0)
TG(12:0/12:0/30:0) + water => hydron + Fatty Acid + DG(12:0/30:0/0:0)
TG(12:0/14:0/28:0) + water => hydron + Fatty Acid + DG(12:0/28:0/0:0)
TG(12:0/15:0/27:0) + water => hydron + Fatty Acid + DG(12:0/15:0/0:0)
TG(12:0/16:0/26:0) + water => hydron + Fatty Acid + DG(12:0/26:0/0:0)
TG(12:0/18:0/24:0) + water => hydron + Fatty Acid + DG(12:0/24:0/0:0)
TG(12:0/20:0/22:0) + water => hydron + Fatty Acid + DG(12:0/22:0/0:0)
TG(14:0/14:0/26:0) + water => hydron + Fatty Acid + DG(14:0/26:0/0:0)
TG(14:0/15:0/25:0) + water => hydron + Fatty Acid + DG(14:0/15:0/0:0)
TG(14:0/16:0/24:0) + water => hydron + Fatty Acid + DG(14:0/24:0/0:0)
TG(14:0/18:0/22:0) + water => hydron + Fatty Acid + DG(14:0/22:0/0:0)
TG(14:0/20:0/20:0) + water => hydron + Fatty Acid + DG(14:0/20:0/0:0)
TG(15:0/15:0/24:0) + water => hydron + Fatty Acid + DG(15:0/24:0/0:0)
TG(16:0/16:0/22:0) + water => hydron + Fatty Acid + DG(16:0/22:0/0:0)
TG(16:0/18:0/20:0) + water => hydron + Fatty Acid + DG(16:0/20:0/0:0)
TG(18:0/18:0/18:0) + water => hydron + Fatty Acid + DG(18:0/18:0/0:0)
TG(10:0/15:0/30:0) + water => hydron + Fatty Acid + DG(10:0/30:0/0:0)
TG(10:0/16:0/29:0) + water => hydron + Fatty Acid + DG(10:0/16:0/0:0)
TG(10:0/18:0/27:0) + water => hydron + Fatty Acid + DG(10:0/18:0/0:0)
TG(10:0/20:0/25:0) + water => hydron + Fatty Acid + DG(10:0/25:0/0:0)
TG(12:0/14:0/29:0) + water => hydron + Fatty Acid + DG(12:0/14:0/0:0)
TG(12:0/15:0/28:0) + water => hydron + Fatty Acid + DG(12:0/28:0/0:0)
TG(12:0/16:0/27:0) + water => hydron + Fatty Acid + DG(12:0/16:0/0:0)
TG(12:0/18:0/25:0) + water => hydron + Fatty Acid + DG(12:0/18:0/0:0)
TG(14:0/14:0/27:0) + water => hydron + Fatty Acid + DG(14:0/14:0/0:0)
TG(14:0/15:0/26:0) + water => hydron + Fatty Acid + DG(14:0/26:0/0:0)
TG(14:0/16:0/25:0) + water => hydron + Fatty Acid + DG(14:0/16:0/0:0)
TG(15:0/15:0/25:0) + water => hydron + Fatty Acid + DG(15:0/25:0/0:0)
TG(15:0/16:0/24:0) + water => hydron + Fatty Acid + DG(15:0/24:0/0:0)
TG(15:0/18:0/22:0) + water => hydron + Fatty Acid + DG(15:0/22:0/0:0)
TG(15:0/20:0/20:0) + water => hydron + Fatty Acid + DG(15:0/20:0/0:0)
TG(10:0/16:0/30:0) + water => hydron + Fatty Acid + DG(10:0/30:0/0:0)
TG(10:0/18:0/28:0) + water => hydron + Fatty Acid + DG(10:0/28:0/0:0)
TG(10:0/20:0/26:0) + water => hydron + Fatty Acid + DG(10:0/26:0/0:0)
TG(10:0/22:0/24:0) + water => hydron + Fatty Acid + DG(10:0/24:0/0:0)
TG(12:0/14:0/30:0) + water => hydron + Fatty Acid + DG(12:0/30:0/0:0)
TG(12:0/15:0/29:0) + water => hydron + Fatty Acid + DG(12:0/15:0/0:0)
TG(12:0/16:0/28:0) + water => hydron + Fatty Acid + DG(12:0/28:0/0:0)
TG(12:0/18:0/26:0) + water => hydron + Fatty Acid + DG(12:0/26:0/0:0)
TG(12:0/20:0/24:0) + water => hydron + Fatty Acid + DG(12:0/24:0/0:0)
TG(12:0/22:0/22:0) + water => hydron + Fatty Acid + DG(12:0/22:0/0:0)
TG(14:0/14:0/28:0) + water => hydron + Fatty Acid + DG(14:0/28:0/0:0)
TG(14:0/15:0/27:0) + water => hydron + Fatty Acid + DG(14:0/15:0/0:0)
TG(14:0/16:0/26:0) + water => hydron + Fatty Acid + DG(14:0/26:0/0:0)
TG(14:0/18:0/24:0) + water => hydron + Fatty Acid + DG(14:0/24:0/0:0)
TG(14:0/20:0/22:0) + water => hydron + Fatty Acid + DG(14:0/22:0/0:0)
TG(15:0/15:0/26:0) + water => hydron + Fatty Acid + DG(15:0/26:0/0:0)
TG(15:0/16:0/25:0) + water => hydron + Fatty Acid + DG(15:0/25:0/0:0)
TG(16:0/16:0/24:0) + water => hydron + Fatty Acid + DG(16:0/24:0/0:0)
TG(16:0/18:0/22:0) + water => hydron + Fatty Acid + DG(16:0/22:0/0:0)
TG(16:0/20:0/20:0) + water => hydron + Fatty Acid + DG(16:0/20:0/0:0)
TG(18:0/18:0/20:0) + water => hydron + Fatty Acid + DG(18:0/20:0/0:0)
TG(10:0/18:0/29:0) + water => hydron + Fatty Acid + DG(10:0/18:0/0:0)
TG(10:0/20:0/27:0) + water => hydron + Fatty Acid + DG(10:0/20:0/0:0)
TG(10:0/22:0/25:0) + water => hydron + Fatty Acid + DG(10:0/25:0/0:0)
TG(12:0/15:0/30:0) + water => hydron + Fatty Acid + DG(12:0/30:0/0:0)
TG(12:0/16:0/29:0) + water => hydron + Fatty Acid + DG(12:0/16:0/0:0)
TG(12:0/18:0/27:0) + water => hydron + Fatty Acid + DG(12:0/18:0/0:0)
TG(12:0/20:0/25:0) + water => hydron + Fatty Acid + DG(12:0/20:0/0:0)
TG(14:0/14:0/29:0) + water => hydron + Fatty Acid + DG(14:0/14:0/0:0)
TG(14:0/15:0/28:0) + water => hydron + Fatty Acid + DG(14:0/28:0/0:0)
TG(14:0/16:0/27:0) + water => hydron + Fatty Acid + DG(14:0/16:0/0:0)
TG(14:0/18:0/25:0) + water => hydron + Fatty Acid + DG(14:0/18:0/0:0)
TG(15:0/15:0/27:0) + water => hydron + Fatty Acid + DG(15:0/27:0/0:0)
TG(15:0/16:0/26:0) + water => hydron + Fatty Acid + DG(15:0/26:0/0:0)
TG(15:0/18:0/24:0) + water => hydron + Fatty Acid + DG(15:0/24:0/0:0)
TG(15:0/20:0/22:0) + water => hydron + Fatty Acid + DG(15:0/22:0/0:0)
TG(16:0/16:0/25:0) + water => hydron + Fatty Acid + DG(16:0/25:0/0:0)

## Pathways
Cardiolipin Biosynthesis (PW002431); Cardiolipin Biosynthesis CL(10:0/10:0/10:0/28:0) (PW003484); Cardiolipin Biosynthesis CL(10:0/10:0/10:0/30:0) (PW003501); Cardiolipin Biosynthesis CL(10:0/10:0/12:0/26:0) (PW003502); Cardiolipin Biosynthesis CL(10:0/10:0/12:0/28:0) (PW003503); Glycerolipid metabolism (ec00561); Glycerophospholipid metabolism (ec00564)

## Metabolites
Coenzyme A; Palmitic acid; Palmityl-CoA; oleoyl-CoA; myristic acid; TG(16:0/16:0/16:0); Trimyristin; 1,3-Dipalmitin; hydron; water; TG(18:0/18:0/18:0); DG(16:0/16:0/0:0); PA(16:0/0:0); PA(16:0/16:0); TG(12:0/12:0/18:1(9Z)); TG(12:0/14:0/16:0); TG(12:0/14:0/16:1(9Z)); TG(12:0/14:1(9Z)/16:1(9Z)); TG(12:0/16:0/16:0); TG(12:0/16:0/16:1(9Z)); TG(12:0/16:0/18:1(9Z)); TG(12:0/16:1(9Z)/16:1(9Z)); TG(12:0/16:1(9Z)/18:1(9Z)); TG(14:0/16:0/16:0); TG(14:0/16:0/16:1(9Z)); TG(14:0/16:1(9Z)/16:1(9Z)); TG(16:0/16:0/18:0); DG(14:0/14:0/0:0); TG(10:0/10:0/10:0); TG(10:0/10:0/12:0); TG(10:0/10:0/14:0); TG(10:0/12:0/12:0); TG(10:0/10:0/14:1(9Z)); TG(10:0/10:0/16:0); TG(10:0/12:0/14:0); TG(12:0/12:0/12:0); TG(10:0/10:0/16:1(9Z)); TG(10:0/12:0/14:1(9Z)); TG(10:0/10:0/18:0); TG(10:0/12:0/16:0); TG(10:0/14:0/14:0); TG(12:0/12:0/14:0); TG(10:0/10:0/18:1(9Z)); TG(10:0/12:0/16:1(9Z)); TG(10:0/14:0/14:1(9Z)); TG(12:0/12:0/14:1(9Z)); TG(10:0/10:0/20:0); TG(10:0/12:0/18:0); TG(10:0/14:0/16:0); TG(10:0/15:0/15:0); TG(12:0/12:0/16:0); TG(12:0/14:0/14:0); TG(10:0/10:0/20:1(13Z)); TG(10:0/12:0/18:1(9Z)); TG(10:0/14:0/16:1(9Z)); TG(10:0/14:1(9Z)/16:0); TG(10:0/15:0/15:1(9Z)); TG(12:0/12:0/16:1(9Z)); TG(12:0/14:0/14:1(9Z)); TG(10:0/14:1(9Z)/16:1(9Z)); TG(10:0/15:1(9Z)/15:1(9Z)); TG(12:0/14:1(9Z)/14:1(9Z)); TG(10:0/10:0/22:0); TG(10:0/12:0/20:0); TG(10:0/14:0/18:0); TG(10:0/16:0/16:0); TG(12:0/12:0/18:0); TG(12:0/15:0/15:0); TG(10:0/10:0/22:1(13Z)); TG(10:0/12:0/20:1(13Z)); TG(10:0/14:0/18:1(9Z)); TG(10:0/14:1(9Z)/18:0); TG(10:0/16:0/16:1(9Z)); TG(12:0/14:1(9Z)/16:0); TG(12:0/15:0/15:1(9Z)); TG(14:0/14:0/14:1(9Z)); TG(10:0/14:1(9Z)/18:1(9Z)); TG(10:0/16:1(9Z)/16:1(9Z)); TG(12:0/15:1(9Z)/15:1(9Z)); TG(14:0/14:1(9Z)/14:1(9Z)); TG(14:1(9Z)/14:1(9Z)/14:1(9Z)); TG(10:0/15:0/18:0); TG(12:0/15:0/16:0); TG(14:0/14:0/15:0); TG(10:0/10:0/23:1(9Z)); TG(10:0/15:0/18:1(9Z)); TG(10:0/15:1(9Z)/18:0); TG(12:0/15:0/16:1(9Z)); TG(12:0/15:1(9Z)/16:0); TG(14:0/14:0/15:1(9Z)); TG(14:0/14:1(9Z)/15:0); TG(10:0/15:1(9Z)/18:1(9Z)); TG(12:0/15:1(9Z)/16:1(9Z)); TG(14:0/14:1(9Z)/15:1(9Z)); TG(14:1(9Z)/14:1(9Z)/15:0); TG(10:0/10:0/24:0); TG(10:0/12:0/22:0); TG(10:0/14:0/20:0); TG(10:0/16:0/18:0); TG(12:0/12:0/20:0); TG(12:0/14:0/18:0); TG(14:0/14:0/16:0); TG(14:0/15:0/15:0); TG(10:0/10:0/24:1(15Z)); TG(10:0/12:0/22:1(13Z)); TG(10:0/14:0/20:1(13Z)); TG(10:0/14:1(9Z)/20:0); TG(10:0/16:0/18:1(9Z)); TG(10:0/16:1(9Z)/18:0); TG(12:0/12:0/20:1(13Z)); TG(12:0/14:0/18:1(9Z)); TG(12:0/14:1(9Z)/18:0); TG(14:0/14:0/16:1(9Z)); TG(14:0/14:1(9Z)/16:0); TG(14:0/15:0/15:1(9Z)); TG(14:1(9Z)/15:0/15:0); TG(10:0/14:1(9Z)/20:1(13Z)); TG(10:0/16:1(9Z)/18:1(9Z)); TG(12:0/14:1(9Z)/18:1(9Z)); TG(14:0/14:1(9Z)/16:1(9Z)); TG(14:0/15:1(9Z)/15:1(9Z)); TG(14:1(9Z)/14:1(9Z)/16:0); TG(14:1(9Z)/15:0/15:1(9Z)); TG(10:0/10:0/25:0); TG(10:0/15:0/20:0); TG(12:0/15:0/18:0); TG(14:0/15:0/16:0); TG(15:0/15:0/15:0); TG(10:0/10:0/25:1(15Z)); TG(10:0/12:0/23:1(9Z)); TG(10:0/15:0/20:1(13Z)); TG(10:0/15:1(9Z)/20:0); TG(12:0/15:0/18:1(9Z)); TG(12:0/15:1(9Z)/18:0); TG(14:0/15:0/16:1(9Z)); TG(14:0/15:1(9Z)/16:0); TG(14:1(9Z)/15:0/16:0); TG(15:0/15:0/15:1(9Z)); TG(10:0/15:1(9Z)/20:1(13Z)); TG(12:0/15:1(9Z)/18:1(9Z)); TG(14:0/15:1(9Z)/16:1(9Z)); TG(14:1(9Z)/15:0/16:1(9Z)); TG(14:1(9Z)/15:1(9Z)/16:0); TG(15:0/15:1(9Z)/15:1(9Z)); TG(14:1(9Z)/15:1(9Z)/16:1(9Z)); TG(15:1(9Z)/15:1(9Z)/15:1(9Z)); TG(10:0/10:0/26:0); TG(10:0/12:0/24:0); TG(10:0/14:0/22:0); TG(10:0/16:0/20:0); TG(10:0/18:0/18:0); TG(12:0/12:0/22:0); TG(12:0/14:0/20:0); TG(12:0/16:0/18:0); TG(14:0/14:0/18:0); TG(15:0/15:0/16:0); TG(10:0/10:0/26:1(5Z)); TG(10:0/12:0/24:1(15Z)); TG(10:0/14:0/22:1(13Z)); TG(10:0/14:1(9Z)/22:0); TG(10:0/16:0/20:1(13Z)); TG(10:0/16:1(9Z)/20:0); TG(10:0/18:0/18:1(9Z)); TG(12:0/12:0/22:1(13Z)); TG(12:0/14:0/20:1(13Z)); TG(12:0/14:1(9Z)/20:0); TG(12:0/16:1(9Z)/18:0); TG(14:0/14:0/18:1(9Z)); TG(14:0/14:1(9Z)/18:0); TG(14:1(9Z)/16:0/16:0); TG(15:0/15:0/16:1(9Z)); TG(15:0/15:1(9Z)/16:0); TG(10:0/14:1(9Z)/22:1(13Z)); TG(10:0/16:1(9Z)/20:1(13Z)); TG(10:0/18:1(9Z)/18:1(9Z)); TG(12:0/14:1(9Z)/20:1(13Z)); TG(14:0/14:1(9Z)/18:1(9Z)); TG(14:1(9Z)/14:1(9Z)/18:0); TG(14:1(9Z)/16:0/16:1(9Z)); TG(15:0/15:1(9Z)/16:1(9Z)); TG(15:1(9Z)/15:1(9Z)/16:0); TG(10:0/10:0/27:0); TG(10:0/12:0/25:0); TG(10:0/15:0/22:0); TG(12:0/15:0/20:0); TG(14:0/15:0/18:0); TG(15:0/16:0/16:0); TG(10:0/10:0/28:0); TG(10:0/12:0/26:0); TG(10:0/14:0/24:0); TG(10:0/16:0/22:0); TG(10:0/18:0/20:0); TG(12:0/12:0/24:0); TG(12:0/14:0/22:0); TG(12:0/16:0/20:0); TG(12:0/18:0/18:0); TG(14:0/14:0/20:0); TG(14:0/16:0/18:0); TG(15:0/15:0/18:0); TG(10:0/10:0/29:0); TG(10:0/12:0/27:0); TG(10:0/14:0/25:0); TG(10:0/15:0/24:0); TG(12:0/12:0/25:0); TG(12:0/15:0/22:0); TG(14:0/15:0/20:0); TG(15:0/16:0/18:0); TG(10:0/10:0/30:0); TG(10:0/12:0/28:0); TG(10:0/14:0/26:0); TG(10:0/15:0/25:0); TG(10:0/16:0/24:0); TG(10:0/18:0/22:0); TG(10:0/20:0/20:0); TG(12:0/12:0/26:0); TG(12:0/14:0/24:0); TG(12:0/16:0/22:0); TG(12:0/18:0/20:0); TG(14:0/14:0/22:0); TG(14:0/16:0/20:0); TG(14:0/18:0/18:0); TG(15:0/15:0/20:0); TG(10:0/12:0/29:0); TG(10:0/14:0/27:0); TG(10:0/15:0/26:0); TG(10:0/16:0/25:0); TG(12:0/12:0/27:0); TG(12:0/14:0/25:0); TG(12:0/15:0/24:0); TG(14:0/15:0/22:0); TG(15:0/16:0/20:0); TG(15:0/18:0/18:0); TG(10:0/12:0/30:0); TG(10:0/14:0/28:0); TG(10:0/15:0/27:0); TG(10:0/16:0/26:0); TG(10:0/18:0/24:0); TG(10:0/20:0/22:0); TG(12:0/12:0/28:0); TG(12:0/14:0/26:0); TG(12:0/15:0/25:0); TG(12:0/16:0/24:0); TG(12:0/18:0/22:0); TG(12:0/20:0/20:0); TG(14:0/14:0/24:0); TG(14:0/16:0/22:0); TG(14:0/18:0/20:0); TG(15:0/15:0/22:0); TG(16:0/16:0/20:0); TG(16:0/18:0/18:0); TG(10:0/14:0/29:0); TG(10:0/15:0/28:0); TG(10:0/16:0/27:0); TG(10:0/18:0/25:0); TG(12:0/12:0/29:0); TG(12:0/14:0/27:0); TG(12:0/15:0/26:0); TG(12:0/16:0/25:0); TG(14:0/14:0/25:0); TG(14:0/15:0/24:0); TG(15:0/16:0/22:0); TG(15:0/18:0/20:0); TG(10:0/14:0/30:0); TG(10:0/15:0/29:0); TG(10:0/16:0/28:0); TG(10:0/18:0/26:0); TG(10:0/20:0/24:0); TG(10:0/22:0/22:0); TG(12:0/12:0/30:0); TG(12:0/14:0/28:0); TG(12:0/15:0/27:0); TG(12:0/16:0/26:0); TG(12:0/18:0/24:0); TG(12:0/20:0/22:0); TG(14:0/14:0/26:0); TG(14:0/15:0/25:0); TG(14:0/16:0/24:0); TG(14:0/18:0/22:0); TG(14:0/20:0/20:0); TG(15:0/15:0/24:0); TG(16:0/16:0/22:0); TG(16:0/18:0/20:0); TG(10:0/15:0/30:0); TG(10:0/16:0/29:0); TG(10:0/18:0/27:0); TG(10:0/20:0/25:0); TG(12:0/14:0/29:0); TG(12:0/15:0/28:0); TG(12:0/16:0/27:0); TG(12:0/18:0/25:0); TG(14:0/14:0/27:0); TG(14:0/15:0/26:0); TG(14:0/16:0/25:0); TG(15:0/15:0/25:0); TG(15:0/16:0/24:0); TG(15:0/18:0/22:0); TG(15:0/20:0/20:0); TG(10:0/16:0/30:0); TG(10:0/18:0/28:0); TG(10:0/20:0/26:0); TG(10:0/22:0/24:0); TG(12:0/14:0/30:0); TG(12:0/15:0/29:0); TG(12:0/16:0/28:0); TG(12:0/18:0/26:0); TG(12:0/20:0/24:0); TG(12:0/22:0/22:0); TG(14:0/14:0/28:0); TG(14:0/15:0/27:0); TG(14:0/16:0/26:0); TG(14:0/18:0/24:0); TG(14:0/20:0/22:0); TG(15:0/15:0/26:0); TG(15:0/16:0/25:0); TG(16:0/16:0/24:0); TG(16:0/18:0/22:0); TG(16:0/20:0/20:0); TG(18:0/18:0/20:0); TG(10:0/18:0/29:0); TG(10:0/20:0/27:0); TG(10:0/22:0/25:0); TG(12:0/15:0/30:0); TG(12:0/16:0/29:0); TG(12:0/18:0/27:0); TG(12:0/20:0/25:0); TG(14:0/14:0/29:0); TG(14:0/15:0/28:0); TG(14:0/16:0/27:0); TG(14:0/18:0/25:0); TG(15:0/15:0/27:0); TG(15:0/16:0/26:0); TG(15:0/18:0/24:0); TG(15:0/20:0/22:0); TG(16:0/16:0/25:0); 1-oleyl-2-lyso-phosphatidate

## Gene Ontology
Function: binding; nucleotide binding; purine nucleotide binding; guanyl nucleotide binding; guanyl ribonucleotide binding; GTP binding
Process: lipid metabolic process; metabolic process; primary metabolic process

## References
PMID 9200815, PMID 9169874, PMID 9133743, PMID 14562095, PMID 14562106, PMID 16135509, PMID 17287358, PMID 18407956

Protein: Lipase 5 (TGL5, YOR081C, UniProt Q12043); also called Triacylglycerol lipase 5 (part 2 of 2)